Donor sex, age and ethnicity impact stored red blood cell antioxidant metabolism through mechanisms in part explained by glucose 6-phosphate dehydrogenase levels and activity
Donor sex, age and ethnicity impact stored red blood cell antioxidant metabolism through mechanisms in part explained by glucose 6-phosphate dehydrogenase levels and activity. Angelo D’Alessandro, et al. Haematologica. 2021 May 1;106(5):1290-1302. PMC8094095, F2

Metabolic changes in glycolysis, pentose phosphate pathway and glutathione homeostasis as a function of storage additives (AS-1 – left; AS-3 – right). On the x axis of each graph, storage day 10, 23 and 42 are represented. Each dot represents an independent measurement and colors are proportional to the oxidative hemolysis measurement for the same sample (green to red = low to high oxidative hemolysis). 5-OXO: 5-oxoproline; ASC:DHA: ascorbate to dehydroascorbate ratios; DPG: 2,3-diphosphoglycerate; FBP: fructose bisphosphate; HCY: homocysteine; G3P: glyceraldehyde 3-phosphate; G6P: glucose 6-phosphate; GLN: glutamine; GLU: glutamate; GLUC: glucose; GSH: reduced glutathione; GSSG: oxidized glutathione; LAC: lactate; LAC-GSH: lactoyl-glutathione; MET: methionine; PEP: phosphoenolpyruvate; PGLY: phosphoglycerate; PYR: pyruvate; RibP: ribosome phosphate (isomers); SAM/SAH: S-adenosylmethionine to S-adenosylhomocysteine ratios; S7P: sedoheptulose phosphate.

Automatic matches of the figure's words to Mus musculus gene names (unchecked): Kap, Mp, ocd, ap, ba, su, ac
